A drug

[Properties]
* Type: Cellular therapy product

[Efficacy]
* Antineoplastic, TCR-T cell

[Diseases]
* Synovial sarcoma (HLA-A*02 restricted)

[Targets]
* MAGEA4

This drug is Afamitresgene autoleucel (USAN/INN).
KEGG drug D12951
Also called: Tecelra (TN); Tecelra (TN)

[Classification]
* Target-based classification of drugs > Not elsewhere classified > Organismal systems > Immune system > MAGEA4
* New drug approvals in the USA [br08319.html] > Cellular and gene therapy products
* New drug approvals in the USA, Europe and Japan [br08328.html] > Approval dates by FDA, EMA and PMDA

[Comment]
* Product: D12951<US>

[Cross-references]
* PubChem: 500141101
